MNXR166631: reaction in the MetaNetX namespace

Reaction: hexadecanoyl-[ACP] + sn-glycerol 3-phosphate = holo-[ACP] + 1-hexadecanoyl-sn-glycero-3-phosphate
Not balanced or not checked.

The same reaction in each source database:
- Rhea 30171: hexadecanoyl-[ACP] + sn-glycerol 3-phosphate = 1-hexadecanoyl-sn-glycero-3-phosphate + holo-[ACP]
